# NOL7
Organism: Homo sapiens
Identifier: Q9UMY1
Protein name: U3 small nucleolar RNA-associated protein NOL7

Regulation collected from pathway and interaction resources:
1. Signalling regulators without a cited paper, each activates NOL7: AURKB, CLK2, SRPK1 [Wang]; CDK4, CDK7, CDKL5, NEK4, PRKAA2, VRK3 [PhosphoNetworks, Wang]
2. AR (Androgen receptor) regulates transcription of NOL7 [HTRIdb; PMID 20610535]
3. MYC (Myc proto-oncogene protein) induces transcription of NOL7 [DoRothEA-A, ENCODE-proximal, HTRI, HTRIdb, TRRUST, DoRothEA confidence A; PMID 20206243]
4. RXRA (Retinoic acid receptor RXR-alpha) induces transcription of NOL7 [DoRothEA-A, HTRI, HTRIdb, JASPAR, TRRUST, DoRothEA confidence A; PMID 20206243]
5. SP1 (Transcription factor Sp1) induces transcription of NOL7 [DoRothEA-A, HTRI, HTRIdb, TRRUST, DoRothEA confidence A; PMID 20206243]
6. Binding partners, no direction known: APP [HINT, InnateDB; PMID 21244100, 21832049]

Intercellular roles and location: intracellular